MHC class I antigen
KEGG ortholog K06751
Symbol: MHC1

[Pathways]
  Endocytosis (map04144)
  Phagosome (map04145)
  Cellular senescence (map04218)
  Cell adhesion molecules (map04514)
  Antigen processing and presentation (map04612)
  Type I diabetes mellitus (map04940)
  Human cytomegalovirus infection (map05163)
  Human papillomavirus infection (map05165)
  Human T-cell leukemia virus 1 infection (map05166)
  Kaposi sarcoma-associated herpesvirus infection (map05167)
  Herpes simplex virus 1 infection (map05168)
  Epstein-Barr virus infection (map05169)
  Human immunodeficiency virus 1 infection (map05170)
  Viral carcinogenesis (map05203)
  Autoimmune thyroid disease (map05320)
  Allograft rejection (map05330)
  Graft-versus-host disease (map05332)
  Viral myocarditis (map05416)

[Diseases]
  Asthma (H00079)
  Seronegative arthritis (H01507)
  HIV infection (H01563)
  Psoriasis (H01656)
  Ankylosing spondylitis (H01674)
  Stevens-Johnson syndrome (H01694)

[Functional classification]
  KEGG Orthology (KO) > Brite Hierarchies > Protein families: signaling and cellular processes > Exosome
  KEGG Orthology (KO) > Brite Hierarchies > Protein families: signaling and cellular processes > Glycosylphosphatidylinositol (GPI)-anchored proteins
  Exosome > Exosomal proteins > Proteins found in most exosomes
  Glycosylphosphatidylinositol (GPI)-anchored proteins > Antigens

[Genes in model organisms]
  Homo sapiens (human): HLA-A, HLA-B, HLA-C, HLA-E, HLA-F, HLA-G
  Mus musculus (house mouse): H2-T27, H2-Q6, H2-Q9, H2-M10.3, H2-T13, H2-D1, H2-K1, H2-L, H2-M10.1, H2-M2, H2-M3, H2-M9, H2-Q1, H2-Q10, H2-Q2, H2-Q4, H2-Q7, H2-Q8, H2-T10, H2-T18, H2-T22, H2-T23, H2-T24, H2-T3, H2-T9, H2-M10.4, H2-M11, H2-M1, H2-M10.5, H2-M5, H2-M10.2, H2-M10.6, H2-T25, H2-T11-ps, H2-T5, h-2 class I histocompatibility antigen, H2-T7
  Rattus norvegicus (rat): H2-m10.6l, RT1-O1l1, RT1-M3-1, RT1-N3, RT1-O1, RT1-A1, RT1-A2, RT1-M2, RT1-M1-4, RT1-S3, RT1-M4, RT1-CE12, RT1-CE1, RT1-CE5, RT1-A3, RT1-N2, RT1-T24-1, RT1-M6-2, RT1-CE7, RT1-T18, RT1-CE14, RT1-CE2, RT1-CE4, RT1-T24-4, RT1-M6-1, RT1-M1-2, RT1-M10-ps1, RT1-T24-3, RT1-CE15, RT1-CE13, RT1-CE11, RT1-CE10, RT1-CE3, RT1-CE16, RT1-M5, H2-q7-ps1, RT1-M1-5
  Danio rerio (zebrafish): mhc1uja, mhc1uxa2, mhc1uea, mhc1uha, mhc1zba

[References]
  Belicha-Villanueva A et al. What is the role of alternate splicing in antigen presentation by major histocompatibility complex class I molecules? Immunol Res 46:32-44 (2010) doi:10.1007/s12026-009-8123-8
  Sleiman M et al. NK cell killer Ig-like receptor repertoire acquisition and maturation are strongly modulated by HLA class I molecules. J Immunol 192:2602-10 (2014) doi:10.4049/jimmunol.1302843
  Parham P et al. Diversity and diversification of HLA-A,B,C alleles. J Immunol 142:3937-50 (1989) PMID:2715640
